APE4 (SGD:S000001155)
GO-CAM causal activity model. Organism: Saccharomyces cerevisiae S288C.

Annotated activities:
- APE4 has aminopeptidase activity [direct assay: PMID 16367759]
- APE4 acts in proteolysis [direct assay: PMID 15606766]
- APE4 has zinc ion binding [automatically integrated combinatorial: PMID 30358795]
Other statements:
- APE4 (located in cytoplasm) [high throughput direct assay: PMID 14562095]
- APE4 (located in fungal-type vacuole lumen) [direct assay: PMID 21343297]